Compound: tRNA containing N1-methylguanine
KEGG compound C04157
Also called: N1-Methylguanine in tRNA

Properties
Formula: C11H16N5O8P(C5H8O6PR)n(C5H8O6PR)n

Reactions
S-Adenosyl-L-methionine + tRNA guanine <=> S-Adenosyl-L-homocysteine + tRNA containing N1-methylguanine (R00597, EC 2.1.1.228)

Comment
Generic compound in reaction hierarchy
3'-adjacent to the anticodon (position 37) in tRNA
N1-Methylguanine in tRNA(Phe)

Cross-references
PubChem: 6841
